Regulon: ihfB regulon
Organism: Escherichia coli K-12 MG1655
Source: CoryneRegNet 7
Regulator gene: b0912, integration host factor subunit beta

Activated targets (136):
Operon starting at b2726
  - hypC (b2728), hydrogenase maturation factor HypC: experimental (RegulonDB)
  - hypA (b2726), hydrogenase 3 Ni(2(+)) incorporation protein HypA: site TAATTTATTGTTA, experimental (RegulonDB)
  - fhlA (b2731), DNA-binding transcriptional activator FhlA: experimental (RegulonDB)
  - hypD (b2729), Fe-(CN)2CO cofactor assembly scaffold protein HypD: experimental (RegulonDB)
  - hypB (b2727), hydrogenase isoenzymes Ni(2(+)) incorporation protein HypB: experimental (RegulonDB)
  - hypE (b2730), carbamoyl dehydratase HypE: experimental (RegulonDB)
Operon starting at b3421
  - rtcB (b3421), RNA-splicing ligase: site TAATTTTTTAATT and ATTCATTGTTTTA, experimental (RegulonDB)
  - rtcA (b4475), RNA 3'-terminal phosphate cyclase: experimental (RegulonDB)
Operon starting at b4026
  - yjbF (b4027), lipoprotein YjbF: experimental (RegulonDB)
  - yjbH (b4029), putative lipoprotein YjbH: experimental (RegulonDB)
  - yjbG (b4028), capsule biosynthesis GfcC family protein YjbG: experimental (RegulonDB)
  - yjbE (b4026), uncharacterized protein YjbE: site TTAAGTTTATGAT, experimental (RegulonDB)
- rpoH (b3461), RNA polymerase sigma factor RpoH: site TAAGCCATTGATA, experimental (RegulonDB)
Operon starting at b3212
  - gltB (b3212), glutamate synthase subunit GltB: site AGTCATTTAATAA and TTTCAGTCATTTA, experimental (RegulonDB)
  - gltD (b3213), glutamate synthase subunit GltD: experimental (RegulonDB)
  - gltF (b3214), periplasmic protein GltF: experimental (RegulonDB)
Operon starting at b3544
  - dppB (b3543), dipeptide ABC transporter membrane subunit DppB: experimental (RegulonDB)
  - dppC (b3542), dipeptide ABC transporter membrane subunit DppC: experimental (RegulonDB)
  - dppA (b3544), dipeptide ABC transporter periplasmic binding protein: site CATTGCAGAATTT, experimental (RegulonDB)
  - dppD (b3541), dipeptide ABC transporter ATP binding subunit DppD: experimental (RegulonDB)
  - dppF (b3540), dipeptide ABC transporter ATP binding subunit DppF: experimental (RegulonDB)
Operon starting at b2221
  - atoE (b2223), short chain fatty acid transporter: experimental (RegulonDB)
  - atoD (b2221), acetyl-CoA:acetoacetyl-CoA transferase subunit alpha: site ATAATCTCATTCT and TCAATTAGTTAAA, experimental (RegulonDB)
  - atoA (b2222), acetyl-CoA:acetoacetyl-CoA transferase subunit beta: experimental (RegulonDB)
  - atoB (b2224), acetyl-CoA acetyltransferase: experimental (RegulonDB)
Operon starting at b1224
  - narH (b1225), nitrate reductase A subunit beta: experimental (RegulonDB)
  - narI (b1227), nitrate reductase A subunit gamma: experimental (RegulonDB)
  - narG (b1224), nitrate reductase A subunit alpha: site ATTTACAGTCTGT, experimental (RegulonDB)
  - narJ (b1226), nitrate reductase 1 molybdenum cofactor assembly chaperone: experimental (RegulonDB)
Operon starting at b1304
  - pspB (b1305), phage shock protein B: experimental (RegulonDB)
  - pspC (b1306), phage shock protein C: experimental (RegulonDB)
  - pspE (b1308), thiosulfate sulfurtransferase PspE: experimental (RegulonDB)
  - pspA (b1304), phage shock protein A: site TATAAATCAAAAA, experimental (RegulonDB)
  - pspD (b1307), phage shock protein D: experimental (RegulonDB)
- narK (b1223), nitrate:nitrite antiporter NarK: site CCGTGAAAAATCT, experimental (RegulonDB)
Operon starting at b1040
  - csgD (b1040), DNA-binding transcriptional dual regulator CsgD: site TTAAACATGTAACTAAATGTAACTCGTTATATTAAAATGTTAACCTTAAGGTTTTATTAA and AAATGGTGATAACTTACTAATAATGCATAT, experimental (RegulonDB)
  - csgE (b1039), curli assembly component CsgE: experimental (RegulonDB)
  - csgF (b1038), curli assembly component CsgF: experimental (RegulonDB)
  - csgG (b1037), curli secretion channel: experimental (RegulonDB)
Operon starting at b3575
  - yiaN (b3578), 2,3-diketo-L-gulonate:Na(+) symporter - membrane subunit: experimental (RegulonDB)
  - lyxK (b3580), L-xylulose kinase: experimental (RegulonDB)
  - yiaK (b3575), 2,3-diketo-L-gulonate reductase: site TTGAAATTCATCA, experimental (RegulonDB)
  - yiaM (b3577), 2,3-diketo-L-gulonate:Na(+) symporter - membrane subunit: experimental (RegulonDB)
  - sgbE (b3583), L-ribulose-5-phosphate 4-epimerase SgbE: experimental (RegulonDB)
  - yiaO (b3579), 2,3-diketo-L-gulonate:Na(+) symporter - periplasmic binding protein: experimental (RegulonDB)
  - sgbH (b3581), 3-keto-L-gulonate-6-phosphate decarboxylase SgbH: experimental (RegulonDB)
  - sgbU (b3582), putative L-xylulose 5-phosphate 3-epimerase: experimental (RegulonDB)
  - yiaL (b3576), DUF386 domain-containing protein YiaL: experimental (RegulonDB)
Operon starting at b3687
  - ibpB (b3686), small heat shock protein IbpB: site GAATTAGTTGATT, experimental (RegulonDB)
Operon starting at b1684
  - sufA (b1684), iron-sulfur cluster insertion protein SufA: site TCATTGTTAGATA, experimental (RegulonDB)
  - sufS (b1680), L-cysteine desulfurase: experimental (RegulonDB)
  - sufE (b1679), sulfur carrier protein SufE: experimental (RegulonDB)
  - sufC (b1682), Fe-S cluster scaffold complex subunit SufC: experimental (RegulonDB)
  - sufD (b1681), Fe-S cluster scaffold complex subunit SufD: experimental (RegulonDB)
  - sufB (b1683), Fe-S cluster scaffold complex subunit SufB: experimental (RegulonDB)
Operon starting at b0811
  - glnP (b0810), L-glutamine ABC transporter membrane subunit: experimental (RegulonDB)
  - glnQ (b0809), L-glutamine ABC transporter ATP binding subunit: experimental (RegulonDB)
  - glnH (b0811), L-glutamine ABC transporter periplasmic binding protein: site CAACACAGTGATT and TTGATTTTTCGAG, experimental (RegulonDB)
- dps (b0812), DNA protection during starvation protein: site AAAGATTCAATGA, experimental (RegulonDB)
- gcd (b0124), quinoprotein glucose dehydrogenase: site AATGAATAGTTTT, experimental (RegulonDB)
Operon starting at b1481
  - sra (b1480), ribosome-associated protein Sra: experimental (RegulonDB)
Operon starting at b4314
  - fimG (b4319), type 1 fimbriae minor subunit FimG: experimental (RegulonDB)
  - fimI (b4315), putative fimbrial protein FimI: experimental (RegulonDB)
  - fimA (b4314), type 1 fimbriae major subunit: site TAACTGTTTGATA and TAACTTATTGATA, experimental (RegulonDB)
  - fimC (b4316), type 1 fimbriae periplasmic chaperone: experimental (RegulonDB)
  - fimF (b4318), type 1 fimbriae minor subunit FimF: experimental (RegulonDB)
  - fimH (b4320), type 1 fimbriae D-mannose specific adhesin: experimental (RegulonDB)
  - fimD (b4317), type I fimbriae usher protein: experimental (RegulonDB)
Operon starting at b1210
  - hemA (b1210), glutamyl-tRNA reductase: experimental (RegulonDB)
  - prmC (b1212), protein-(glutamine-N(5)) methyltransferase: experimental (RegulonDB)
  - prfA (b1211), peptide chain release factor RF1: experimental (RegulonDB)
- adiA (b4117), arginine decarboxylase, degradative: experimental (RegulonDB)
Operon starting at b3728
  - phoU (b3724), negative regulator of the pho regulon: experimental (RegulonDB)
  - pstS (b3728), phosphate ABC transporter periplasmic binding protein: site ATAAAGCATTGTT, experimental (RegulonDB)
  - pstB (b3725), phosphate ABC transporter ATP binding subunit: experimental (RegulonDB)
  - pstA (b3726), phosphate ABC transporter membrane subunit PstA: experimental (RegulonDB)
  - pstC (b3727), phosphate ABC transporter membrane subunit PstC: experimental (RegulonDB)
Operon starting at b0140
  - htrE (b0139), putative fimbrial usher protein HtrE: experimental (RegulonDB)
  - yadV (b0140), putative fimbrial chaperone YadV: experimental (RegulonDB)
Operon starting at b1388
  - paaA (b1388), phenylacetyl-CoA 1,2-epoxidase, monooxygenase subunit: site TCCGCAGTTGCTA, experimental (RegulonDB)
  - paaB (b1389), phenylacetyl-CoA 1,2-epoxidase subunit B: experimental (RegulonDB)
  - paaC (b1390), phenylacetyl-CoA 1,2-epoxidase, structural subunit: experimental (RegulonDB)
  - paaI (b1396), phenylacetyl-CoA thioesterase: experimental (RegulonDB)
  - paaE (b1392), phenylacetyl-CoA 1,2-epoxidase, reductase subunit: experimental (RegulonDB)
  - paaK (b1398), phenylacetate-CoA ligase: experimental (RegulonDB)
  - paaH (b1395), 3-hydroxyadipyl-CoA dehydrogenase: experimental (RegulonDB)
  - paaJ (b1397), beta-ketoadipyl-CoA thiolase: experimental (RegulonDB)
  - paaD (b1391), phenylacetate degradation protein: experimental (RegulonDB)
  - paaG (b1394), putative ring 1,2-epoxyphenylacetyl-CoA isomerase (oxepin-CoA forming): experimental (RegulonDB)
  - paaF (b1393), putative 2,3-dehydroadipyl-CoA hydratase: experimental (RegulonDB)
Operon starting at b3260
  - fis (b3261), DNA-binding transcriptional dual regulator Fis: experimental (RegulonDB)
  - dusB (b3260), tRNA-dihydrouridine synthase B: site GATGATTTTTATG, experimental (RegulonDB)
- paaZ (b1387), fused 3-oxo-5,6-dehydrosuberyl-CoA semialdehyde dehydrogenase and oxepin-CoA hydrolase: site TAGCAACTGCGGA, experimental (RegulonDB)
Operon starting at b1508
  - hipA (b1507), serine/threonine-protein kinase toxin HipA: experimental (RegulonDB)
  - hipB (b1508), antitoxin/DNA-binding transcriptional repressor HipB: site TAAGGCGTTGATG, experimental (RegulonDB)
- fimB (b4312), Type 1 fimbriae regulatory protein FimB: site TTAACTATTTGTT, experimental (RegulonDB)
Operon starting at b4014
  - aceB (b4014), malate synthase A: site ATTCAGCACCTTA and TATCAACAAGTTA, experimental (RegulonDB)
  - aceA (b4015), isocitrate lyase: experimental (RegulonDB)
  - aceK (b4016), isocitrate dehydrogenase kinase/phosphatase: experimental (RegulonDB)
- folA (b0048), dihydrofolate reductase: site AATATAAAATTTT, experimental (RegulonDB)
- fnr (b1334), DNA-binding transcriptional dual regulator FNR: site TTGAAAACCCTTAA, experimental (RegulonDB)
Operon starting at b0904
  - pflB (b0903), pyruvate formate-lyase: experimental (RegulonDB)
  - focA (b0904), formate channel FocA: site TATTTGATTATCC, experimental (RegulonDB)
- gltA (b0720), citrate synthase: site AAATTAGATGATT, experimental (RegulonDB)
Operon starting at b3118
  - tdcC (b3116), threonine/serine:H(+) symporter TdcC: experimental (RegulonDB)
  - tdcE (b3114), 2-oxobutanoate formate-lyase/pyruvate formate-lyase 4: experimental (RegulonDB)
  - tdcA (b3118), DNA-binding transcriptional activator TdcA: site ACCTTTAAATATC, experimental (RegulonDB)
  - tdcB (b3117), catabolic threonine dehydratase: experimental (RegulonDB)
  - tdcD (b3115), propionate kinase: experimental (RegulonDB)
  - tdcF (b3113), putative enamine/imine deaminase: experimental (RegulonDB)
  - tdcG (b4471), L-serine deaminase III: experimental (RegulonDB)
- dcuD (b3227), putative transporter DcuD: site ACAGGATTGAAAG, experimental (RegulonDB)
Operon starting at b2764
  - cysJ (b2764), sulfite reductase, flavoprotein subunit: site AATGAAAAACAAA, experimental (RegulonDB)
  - cysH (b2762), phosphoadenosine phosphosulfate reductase: experimental (RegulonDB)
  - cysI (b2763), sulfite reductase, hemoprotein subunit: experimental (RegulonDB)
Operon starting at b2979
  - glcA (b2975), glycolate/lactate:H(+) symporter GlcA: experimental (RegulonDB)
  - glcF (b4467), glycolate dehydrogenase,: experimental (RegulonDB)
  - glcB (b2976), malate synthase G: experimental (RegulonDB)
  - glcD (b2979), glycolate dehydrogenase, predicted FAD-linked subunit: site ATGTTAAATTGAT, experimental (RegulonDB)
  - glcE (b4468), glycolate dehydrogenase, predicted FAD-binding subunit: experimental (RegulonDB)
  - glcG (b2977), putative heme-binding protein GlcG: experimental (RegulonDB)
Operon starting at b2725
  - hycH (b2718), formate hydrogenlyase assembly protein: experimental (RegulonDB)
  - hycI (b2717), hydrogenase 3 maturation protease: experimental (RegulonDB)
  - hycE (b2721), hydrogenase 3 large subunit: experimental (RegulonDB)
  - hycD (b2722), hydrogenase 3 membrane subunit HycD: experimental (RegulonDB)
  - hycG (b2719), hydrogenase 3: experimental (RegulonDB)
  - hycF (b2720), hydrogenase 3: experimental (RegulonDB)
  - hycB (b2724), hydrogenase 3: experimental (RegulonDB)
  - hycC (b2723), hydrogenase 3 membrane subunit HycC: experimental (RegulonDB)
  - hycA (b2725), regulator of the transcriptional regulator FhlA: site TAACAATAAATTA, experimental (RegulonDB)
Operon starting at b2677
  - proW (b2678), glycine betaine ABC transporter membrane subunit ProW: experimental (RegulonDB)
  - proV (b2677), glycine betaine ABC transporter ATP binding subunit ProV: site TTCTCAGTATGTTA and ATCGAACAAGGACTT, experimental (RegulonDB)
  - proX (b2679), glycine betaine ABC transporter periplasmic binding protein ProX: experimental (RegulonDB)
- uspA (b3495), universal stress protein A: site GAATATATTGATA, experimental (RegulonDB)
- pspG (b4050), phage shock protein G: site AAATCAATAGATT, experimental (RegulonDB)
- yeiL (b2163), DNA-binding transcriptional activator YeiL: site CAAGCGTCTGATT and TAATAAATCTATT, experimental (RegulonDB)

Repressed targets (58):
Operon starting at b3405
  - envZ (b3404), sensor histidine kinase EnvZ: experimental (RegulonDB)
  - ompR (b3405), DNA-binding transcriptional dual regulator OmpR: site GCATATTAAACAG and ATCAACGAGATGA and ATTATTGATTCTG, experimental (RegulonDB)
- yiaJ (b3574), DNA-binding transcriptional repressor PlaR: site TTTTGAAATTCAT, experimental (RegulonDB)
- osmE (b1739), osmotically-inducible lipoprotein OsmE: site TATCAGCGTGTTA, experimental (RegulonDB)
- sodB (b1656), superoxide dismutase (Fe): site TACCCTGTTGTTA, experimental (RegulonDB)
- ndh (b1109), NADH:quinone oxidoreductase II: site ACAAAACTTGATT and CATTCATGTTATT and TAACCTGTTGTTA, experimental (RegulonDB)
- nmpC (b0553), pseudo: site AATAAATCTATTA, experimental (RegulonDB)
Operon starting at b2240
  - glpQ (b2239), glycerophosphoryl diester phosphodiesterase GlpQ: experimental (RegulonDB)
  - glpT (b2240), sn-glycerol 3-phosphate:phosphate antiporter: site ACCAAATAGTAAG and AACAGCCTGATTC, experimental (RegulonDB)
Operon starting at b0910
  - ihfB (b0912), integration host factor subunit beta: site TACCTGCGTGCTT and AAGCATCCCGTGA and TAATTCTCTGACT and AATCAGCCTGTCT and TCGCAACTGTTAA and AATCAAGCACTAA, experimental (RegulonDB)
Operon starting at b0894
  - dmsC (b0896), dimethyl sulfoxide reductase subunit C: experimental (RegulonDB)
  - dmsA (b0894), dimethyl sulfoxide reductase subunit A: site TTTCAAATTATTC, experimental (RegulonDB)
  - dmsB (b0895), dimethyl sulfoxide reductase subunit B: experimental (RegulonDB)
Operon starting at b4039
  - ubiC (b4039), chorismate lyase: site GATCACTTAATTT, experimental (RegulonDB)
  - ubiA (b4040), 4-hydroxybenzoate octaprenyltransferase: experimental (RegulonDB)
- mtr (b3161), tryptophan:H(+) symporter Mtr: experimental (RegulonDB)
- tyrP (b1907), tyrosine:H(+) symporter: experimental (RegulonDB)
Operon starting at b4193
  - ulaA (b4193), L-ascorbate specific PTS enzyme IIC component: experimental (RegulonDB)
  - ulaB (b4194), L-ascorbate specific PTS enzyme IIB component: experimental (RegulonDB)
  - ulaE (b4197), L-ribulose-5-phosphate 3-epimerase UlaE: experimental (RegulonDB)
  - ulaC (b4195), L-ascorbate specific PTS enzyme IIA component: experimental (RegulonDB)
  - ulaF (b4198), L-ribulose-5-phosphate 4-epimerase UlaF: experimental (RegulonDB)
  - ulaD (b4196), 3-keto-L-gulonate-6-phosphate decarboxylase UlaD: experimental (RegulonDB)
Operon starting at b4069
  - yjcH (b4068), DUF485 domain-containing inner membrane protein YjcH: experimental (RegulonDB)
  - actP (b4067), acetate/glycolate:cation symporter: experimental (RegulonDB)
  - acs (b4069), acetyl-CoA synthetase (AMP-forming): site TTTGAGGAACATG and GTTGAAAAAGAGG and CATGCACTTACAA, experimental (RegulonDB)
Operon starting at b1892
  - flhC (b1891), DNA-binding transcriptional dual regulator FlhC: experimental (RegulonDB)
  - flhD (b1892), DNA-binding transcriptional dual regulator FlhD: site ACTCAATTACTTA, experimental (RegulonDB)
Operon starting at b2288
  - nuoA (b2288), NADH:quinone oxidoreductase subunit A: site TGTCAACTTTAAC and TAACCTTTTGTCA and TAACAAAAGTTTC, experimental (RegulonDB)
  - nuoC (b2286), NADH:quinone oxidoreductase subunit CD: experimental (RegulonDB)
  - nuoM (b2277), NADH:quinone oxidoreductase subunit M: experimental (RegulonDB)
  - nuoL (b2278), NADH:quinone oxidoreductase subunit L: experimental (RegulonDB)
  - nuoE (b2285), NADH:quinone oxidoreductase subunit E: experimental (RegulonDB)
  - nuoI (b2281), NADH:quinone oxidoreductase subunit I: experimental (RegulonDB)
  - nuoK (b2279), NADH:quinone oxidoreductase subunit K: experimental (RegulonDB)
  - nuoG (b2283), NADH:quinone oxidoreductase subunit G: experimental (RegulonDB)
  - nuoF (b2284), NADH:quinone oxidoreductase subunit F: experimental (RegulonDB)
  - nuoH (b2282), NADH:quinone oxidoreductase subunit H: experimental (RegulonDB)
  - nuoJ (b2280), NADH:quinone oxidoreductase subunit J: experimental (RegulonDB)
  - nuoN (b2276), NADH:quinone oxidoreductase subunit N: experimental (RegulonDB)
  - nuoB (b2287), NADH:quinone oxidoreductase subunit B: experimental (RegulonDB)
- uspB (b3494), universal stress protein B: site TATCAATATATTC, experimental (RegulonDB)
- sodA (b3908), superoxide dismutase (Mn): site AAGTACGGCATTG and CAATATCATTTAA and CAAAACCATACCC and TGAACCAACTGCT, experimental (RegulonDB)
- hpt (b0125), hypoxanthine phosphoribosyltransferase: site AAAACTATTCATT, experimental (RegulonDB)
Operon starting at b4725
  - rseD (b4725), rpoE leader peptide: site GACGTGTTGATT, experimental (RegulonDB)
  - rseA (b2572), anti-sigma-E factor RseA: experimental (RegulonDB)
  - rseB (b2571), anti-sigma factor stabilizing protein RseB: experimental (RegulonDB)
  - rseC (b2570), regulatory protein RseC: experimental (RegulonDB)
  - rpoE (b2573), RNA polymerase sigma factor RpoE: experimental (RegulonDB)
Operon starting at b2435
  - amiA (b2435), N-acetylmuramoyl-L-alanine amidase A: site TGAAATGAAAAGT, experimental (RegulonDB)
  - hemF (b2436), coproporphyrinogen III oxidase: site TTCGAAAAAGCGA, experimental (RegulonDB)
- ulaG (b4192), L-ascorbate-6-phosphate lactonase: experimental (RegulonDB)
- osmY (b4376), osmotically inducible protein Y: site TTCCTTATTAGCC and TATTTAACAAAGT, experimental (RegulonDB)
Operon starting at b1719
  - ihfA (b1712), integration host factor subunit alpha: site CAACTACCTGATT and GATCAGGCTTATG and TTACATTCGGATA, experimental (RegulonDB)
Operon starting at b1922
  - fliA (b1922), RNA polymerase sigma factor FliA: site CTACAAAAATGTGCAA and ATTCAATAAATTGCAA, experimental (RegulonDB)
  - fliZ (b1921), DNA-binding transcriptional regulator FliZ: experimental (RegulonDB)
  - tcyJ (b1920), cystine ABC transporter periplasmic binding protein: experimental (RegulonDB)
- ompC (b2215), outer membrane porin C: site AATCAATAACTTA, experimental (RegulonDB)

Targets with both effects (26):
Operon starting at b2710
  - norW (b2711), NADH:flavorubredoxin reductase: experimental (RegulonDB)
  - norV (b2710), anaerobic nitric oxide reductase flavorubredoxin: site GAACACGCTGAAT, experimental (RegulonDB); site ATAGAGTAAAAAC, experimental (RegulonDB)
- ompF (b0929), outer membrane porin F: site TTTAAGGAACTTT, experimental (RegulonDB); site TATTTATATGATT and TAAAGATTTGGTT, experimental (RegulonDB)
Operon starting at b0937
  - ssuE (b0937), NADPH-dependent FMN reductase: site TAACCAATTGTTC, experimental (RegulonDB); site AATCTATAAATTA and AATCAATGAATTA, experimental (RegulonDB)
  - ssuB (b0933), aliphatic sulfonate ABC transporter ATP binding subunit: experimental (RegulonDB)
  - ssuC (b0934), aliphatic sulfonate ABC transporter membrane subunit: experimental (RegulonDB)
  - ssuD (b0935), FMNH2-dependent alkanesulfonate monooxygenase: experimental (RegulonDB)
  - ssuA (b0936), aliphatic sulfonate ABC transporter periplasmic binding protein: experimental (RegulonDB)
Operon starting at b3766
  - ilvA (b3772), threonine deaminase: experimental (RegulonDB)
  - ilvM (b3769), acetolactate synthase II subunit IlvM: experimental (RegulonDB)
  - ilvG (b4488), pseudo: experimental (RegulonDB)
  - ilvE (b3770), branched-chain-amino-acid aminotransferase: experimental (RegulonDB)
  - ilvL (b3766), ilvXGMEDA operon leader peptide: site AAACAACAATTTA and AGATCAAGCCTTA, experimental (RegulonDB)
  - ilvX (b4669), uncharacterized protein IlvX: experimental (RegulonDB)
  - ilvD (b3771), dihydroxy-acid dehydratase: experimental (RegulonDB)
Operon starting at b4070
  - nrfC (b4072), putative menaquinol-cytochrome c reductase 4Fe-4S subunit: experimental (RegulonDB)
  - nrfG (b4076), putative formate-dependent nitrite reductase complex subunit NrfG: experimental (RegulonDB)
  - nrfA (b4070), cytochrome c552 nitrite reductase: site TTGTAAGTGCATG, experimental (RegulonDB); site CATGTTCCTCAAA, experimental (RegulonDB)
  - nrfE (b4074), putative cytochrome c-type biogenesis protein NrfE: experimental (RegulonDB)
  - nrfF (b4075), putative formate-dependent nitrite reductase complex subunit NrfF: experimental (RegulonDB)
  - nrfB (b4071), periplasmic nitrite reductase penta-heme c-type cytochrome: experimental (RegulonDB)
  - nrfD (b4073), putative menaquinol-cytochrome c reductase subunit NrfD: experimental (RegulonDB)
Operon starting at b3365
  - nirC (b3367), nitrite transporter NirC: experimental (RegulonDB)
  - cysG (b3368), siroheme synthase: experimental (RegulonDB)
  - nirB (b3365), nitrite reductase (NADH) large subunit: site TATACAAATCAGC, experimental (RegulonDB); site CAGACAATTCCGT, experimental (RegulonDB)
  - nirD (b3366), nitrite reductase (NADH) small subunit: experimental (RegulonDB)

Targets with no stated sign (3):
Operon starting at b0032
  - carB (b0033), carbamoyl-phosphate synthetase large subunit: experimental (RegulonDB)
  - carA (b0032), carbamoyl-phosphate synthetase small subunit: site TTGATTATAAAGG, experimental (RegulonDB)
- patA (b3073), putrescine aminotransferase: site AATCTAATTCCTT, experimental (RegulonDB)
